Pathway: glycolysis
Organism: Tetrahymena pyriformis

Class: Carbohydrate degradation

Sub-pathway: pyruvate from D-glyceraldehyde 3-phosphate
Step 2 of 5: Phosphoglycerate kinase, gene PGK, UniProt O00871, EC 2.7.2.3
  (2R)-3-phosphoglycerate + ATP = (2R)-3-phospho-glyceroyl phosphate + ADP [RHEA:14801]
  Cofactors: Mg(2+)
